L-lysine biosynthesis via DAP pathway in Caulobacter vibrioides (strain ATCC 19089 / CIP 103742 / CB 15) (Caulobacter crescentus)

Class: Amino-acid biosynthesis

Sub-pathway: (S)-tetrahydrodipicolinate from L-aspartate
Step 3 of 4: 4-hydroxy-tetrahydrodipicolinate synthase, gene dapA (CC_1195), UniProt Q9A900, EC 4.3.3.7
  L-aspartate 4-semialdehyde + pyruvate = (2S,4S)-4-hydroxy-2,3,4,5-tetrahydrodipicolinate + H2O + H(+) [RHEA:34171]
  Location: Cytoplasm
  Evidence for the pathway: by sequence model
Step 4 of 4: 4-hydroxy-tetrahydrodipicolinate reductase, gene dapB (CC_3550), UniProt Q9A2L1, EC 1.17.1.8
  (S)-2,3,4,5-tetrahydrodipicolinate + NAD(+) + H2O = (2S,4S)-4-hydroxy-2,3,4,5-tetrahydrodipicolinate + NADH + H(+) [RHEA:35323]
  (S)-2,3,4,5-tetrahydrodipicolinate + NADP(+) + H2O = (2S,4S)-4-hydroxy-2,3,4,5-tetrahydrodipicolinate + NADPH + H(+) [RHEA:35331]
  Location: Cytoplasm
  Function: Catalyzes the conversion of 4-hydroxy-tetrahydrodipicolinate (HTPA) to tetrahydrodipicolinate.
  Evidence for the pathway: by sequence model

Sub-pathway: LL-2,6-diaminopimelate from (S)-tetrahydrodipicolinate (succinylase route)
Step 1 of 3: 2,3,4,5-tetrahydropyridine-2,6-dicarboxylate N-succinyltransferase, gene dapD (CC_0281), UniProt Q9ABE7, EC 2.3.1.117
  (S)-2,3,4,5-tetrahydrodipicolinate + succinyl-CoA + H2O = (S)-2-succinylamino-6-oxoheptanedioate + CoA [RHEA:17325]
  Location: Cytoplasm
  Evidence for the pathway: by sequence model
Step 3 of 3: Succinyl-diaminopimelate desuccinylase, gene dapE (CC_0275), UniProt Q9ABF3, EC 3.5.1.18
  N-succinyl-(2S,6S)-2,6-diaminopimelate + H2O = (2S,6S)-2,6-diaminopimelate + succinate [RHEA:22608]
  Cofactors: Zn(2+), Co(2+)
  Evidence for the pathway: by sequence model

Sub-pathway: DL-2,6-diaminopimelate from LL-2,6-diaminopimelate
Step 1 of 1: Diaminopimelate epimerase, gene dapF (CC_3686), UniProt Q9A280, EC 5.1.1.7
  (2S,6S)-2,6-diaminopimelate = meso-2,6-diaminopimelate [RHEA:15393]
  Location: Cytoplasm
  Function: Catalyzes the stereoinversion of LL-2,6-diaminopimelate (L,L-DAP) to meso-diaminopimelate (meso-DAP), a precursor of L-lysine and an essential component of the bacterial peptidoglycan.
  Evidence for the pathway: by sequence model
